Pathway: biotin biosynthesis
Organism: Azorhizobium caulinodans (strain ATCC 43989 / DSM 5975 / JCM 20966 / LMG 6465 / NBRC 14845 / NCIMB 13405 / ORS 571)

Class: Cofactor biosynthesis

Sub-pathway: biotin from 7,8-diaminononanoate
Step 2 of 2: Biotin synthase, gene bioB (AZC_0361), UniProt A8IJU8, EC 2.8.1.6
  (4R,5S)-dethiobiotin + (sulfur carrier)-SH + 2 reduced [2Fe-2S]-[ferredoxin] + 2 S-adenosyl-L-methionine = (sulfur carrier)-H + biotin + 2 5'-deoxyadenosine + 2 L-methionine + 2 oxidized [2Fe-2S]-[ferredoxin] [RHEA:22060]
  Cofactors: [4Fe-4S] cluster, [2Fe-2S] cluster
  Evidence for the pathway: by sequence model
